# Solute carrier family 8
Organism: Homo sapiens
Source: HGNC, mainclass

Members (4):
1. SLC8A1, SLC8A2, SLC8A3, SLC8B1